MNXR152250: UDPglucose:1,2-diacylglycerol 3-D-glucosyltransferase

Reaction: 50 UDP + Glcbeta1->3acyl2Gro = 50 UDP-alpha-D-glucose + 1,2-Daicylglycerol (Saureus)
Not balanced or not checked.
Compounds:
- UDP (MNXM1102128; chebi:58223), C9H11N2O12P2, charge -3, SMILES O=C1C=CN([C@@H]2O[C@H](COP(=O)([O-])OP(=O)([O-])[O-])[C@@H](O)[C@H]2O)C(=O)N1
- Glcbeta1->3acyl2Gro (MNXM726131; seedM:cpd12452), C11H16O10*2, charge 0, SMILES [*]C(=O)OC[C@H](CO[C@@H]1O[C@H](CO)[C@@H](O)[C@H](O)[C@H]1O)OC([*])=O
- UDP-alpha-D-glucose (MNXM1364019; chebi:58885), C15H22N2O17P2, charge -2, SMILES O=C1C=CN([C@@H]2O[C@H](COP(=O)([O-])OP(=O)([O-])O[C@H]3O[C@H](CO)[C@@H](O)[C@H](O)[C@H]3O)[C@@H](O)[C@H]2O)C(=O)N1
- 1,2-Daicylglycerol (Saureus) (MNXM91042; biggM:12dgr_SA)

The same reaction in each source database:
- ModelSEED rxn10893 (UDPglucose:1,2-diacylglycerol 3-D-glucosyltransferase; UDPG12dgrGT_SA2): 50 UDP-glucose + 1,2-Daicylglycerol (Saureus) = 50 UDP + Glcbeta1->3acyl2Gro
